Automatic matches of the figure's words to Homo sapiens gene names (unchecked): EBF2, EBF1

Caption: DEGs involved in the plant hormone signal transduction pathway. The enriched KEGG ortholog (KO) database terms are colored according to DEG regulation: red represents up-regulation, while green means down-regulation.
Paper: The Analysis of Genes and Phytohormone Metabolic Pathways Associated with Leaf Shape Development in Liriodendron chinense via De Novo Transcriptome Sequencing. Jikai Ma, et al. Genes (Basel). 2018 Dec;9(12):577. PMC6316054, F7
Pathway figure: DEGs involved in the plant hormone signal transduction pathway
